BN 50730
Rattus norvegicus, Comparative Toxicogenomics Database, MeSH C066686

BN 50730 results in decreased expression of protein:
- Fcer1g (PMID 1834581)
